Data on one enzyme class from the literature (BRENDA)
Reaction: L-methionine + thioredoxin disulfide + H2O = L-methionine (S)-S-oxide + thioredoxin

Natural substrates and products:
- methionine sulfoxide reduction pathway, overview; Escherichia coli B [Ejiri 1980]
- possible pathway, overview; Saccharomyces cerevisiae [Black 1960]
- the enzyme might act in vivo on the free methionine sulfoxide substrate or on protein-bound methionine sulfoxide residues; Escherichia coli K-12, Escherichia coli K-12 2276 [Ejiri 1979]
- the enzyme protects cells against oxidative damage and plays a role in age-related misfunctions; Escherichia coli [Weissbach 2005]
- L-(-)-methionine S-oxide + NADPH => L-methionine + NADP+ + H2O (the enzyme is specific for the L-(-)-stereoisomer); Saccharomyces cerevisiae [Black 1960]
- L-methionine (S)-sulfoxide + NADPH + H+ -> L-methionine + NADP+ + H2O (membrane-bound enzyme form Mem-R,S-Msr); Escherichia coli [Weissbach 2005]
- sulindac + NADPH -> sulindac sulfide + NADP+ + H2O (activation of a methionine sulfoxide-containing prodrug, activity with membrane-bound enzyme form Mem-R,S-Msr; product: activated drug which inhibits cyclooxygenase 1 and 2 and exhibits anti-inflammatory activity); Escherichia coli [Weissbach 2005]

Substrates and products:
- no activity with peptide-L-methionine-(S)-S-oxide; Escherichia coli [Weissbach 2005]
- substrate specificity, overview, Mem-R,S-Msr can also catalyze the reduction of L-methionine (R)-sulfoxide, EC 1.8.4.14, enzyme reduces oxidized methionine residues of the ribosomal protein L12, which becomes reversibly inactivated and forms monomers instead of dimers upon oxidation; Escherichia coli [Weissbach 2005]
- the purified enzyme may contain thioredoxin; Saccharomyces cerevisiae [Black 1960]
- L-(-)-methionine S-oxide + NADPH => L-methionine + NADP+ + H2O (the enzyme is absolutely specific for the L-(-)-stereoisomer); Saccharomyces cerevisiae [Black 1960]
- L-methionine (S)-S-oxide + NADPH -> L-methionine + NADP+ + H2O; Escherichia coli B [Ejiri 1980]
- L-methionine (S)-S-oxide + NADPH -> L-methionine + NADP+ + H2O (substrate is L-Met-DL-sulfoxide or L-Met-L-sulfoxide); Escherichia coli K-12, Escherichia coli K-12 2276 [Ejiri 1979]
- L-methionine (S)-S-oxide + reduced DTT -> L-methionine + oxidized DTT + H2O (highest activity at 10 mM); Escherichia coli B [Ejiri 1980]
- L-methionine sulfoxide enkephalin + NADPH -> L-methionine enkephalin + NADP+ + H2O (membrane-bound enzyme form Mem-R,S-Msr); Escherichia coli [Weissbach 2005]
- L-methionine-(S)-S-oxide + thioredoxin -> L-methionine + thioredoxin disulfide + H2O; Escherichia coli [Weissbach 2005]
- N-acetyl-L-methionine (S)-sulfoxide + thioredoxin -> N-acetyl-L-methionine + thioredoxin disulfide + H2O (membrane-bound enzyme form Mem-R,S-Msr); Escherichia coli [Weissbach 2005]
- sulindac + NADPH -> sulindac sulfide + NADP+ + H2O (activity with membrane-bound enzyme form Mem-R,S-Msr); Escherichia coli [Weissbach 2005]

Cofactors:
- no activity with DTT as cofactor by membrane-bound enzyme form Mem-R,S-Msr; Escherichia coli [Weissbach 2005]
- NADPH (membrane-bound enzyme form Mem-R,S-Msr); Escherichia coli [Weissbach 2005]
- NADPH (required); Escherichia coli K-12 [Ejiri 1979]
- NADPH (required, can be substituted by DTT, but not by GSH or 2-mercaptoethanol); Escherichia coli B [Ejiri 1980]
- NADPH (specific for); Saccharomyces cerevisiae [Black 1960]

Metals and ions:
- Mg2+; Escherichia coli B [Ejiri 1980]

Inhibitors (-):
- 4-chloromercuribenzoate (complete inhibition at 1 mM); Saccharomyces cerevisiae [Black 1960]
- arsenite (strong inhibition); Saccharomyces cerevisiae [Black 1960]
- bovine serum albumin; Saccharomyces cerevisiae [Black 1960]
- DL-methionine sulfoximine (50% inhibition at 1 mM); Saccharomyces cerevisiae [Black 1960]
- hydroxyethyl disulfide (competitively inhibits the activity with L-(-)-methionine S-oxide about 2.5fold); Saccharomyces cerevisiae [Black 1960]
- iodoacetic acid (complete inhibition at 10 mM); Saccharomyces cerevisiae [Black 1960]
- L-(-)-methionine S-oxide (competitively inhibits the activity with a disulfide about 2.5fold); Saccharomyces cerevisiae [Black 1960]

KM:
- 0.0003 mM for L-methionine (S)-S-oxide (pH 7.5, 37°C); Escherichia coli B [Ejiri 1980]
- 0.2 mM for L-(-)-methionine S-oxide (pH 7.0, 22°C); Saccharomyces cerevisiae [Black 1960]

Specific activity:
- 0.00009 µmol/min/mg (enzyme form Mem-R,S-Msr, substrate sulindac); Escherichia coli [Weissbach 2005]
- 0.00452 µmol/min/mg (purified enzyme); Escherichia coli B [Ejiri 1980]

Function:
- a survey of msr genes in almost 700 genomes across the fungal kingdom. Most fungi possess one gene coding for each type of methionine sulfoxide reductase: MsrA, MsrB, and fRMsr. Several fungi living in anaerobic environments or as obligate intracellular parasites are devoid of msr genes; Crucibulum laeve [Hage 2021]
- a survey of msr genes in almost 700 genomes across the fungal kingdom. Most fungi possess one gene coding for each type of methionine sulfoxide reductase: MsrA, MsrB, and fRMsr. Several fungi living in anaerobic environments or as obligate intracellular parasites were devoid of msr genes; Saccharomyces cerevisiae [Hage 2021]
- survey of msr genes in almost 700 genomes across the fungal kingdom. Most fungi possess one gene coding for each type of methionine sulfoxide reductase: MsrA, MsrB, and fRMsr. Several fungi living in anaerobic environments or as obligate intracellular parasites are devoid of msr genes; Yarrowia lipolytica, Pichia kudriavzevii, Rhizopus microsporus var. chinensis, Rhizopus microsporus, Hortaea werneckii, Dendrothele bispora, Tulasnella calospora, Ramaria rubella, Coprinellus micaceus, Absidia repens, Smittium mucronatum, Smittium culicis, Gonapodya prolifera, Coniochaeta sp. [Hage 2021]

Localisation:
- membrane (enzyme form Mem-R,S-Msr); Escherichia coli [Weissbach 2005]
- particle-bound; Escherichia coli K-12 [Ejiri 1979]
- soluble; Escherichia coli K-12 [Ejiri 1979]

Subunits:
- x * 21000, SDS-PAGE; Escherichia coli B [Ejiri 1980]

Molecular weight:
- 21000 Da (x * 21000, SDS-PAGE); Escherichia coli B [Ejiri 1980]

pH optimum:
- 6.9 (assay at); Escherichia coli K-12 [Ejiri 1979]
- 7; Saccharomyces cerevisiae [Black 1960]
- 7.5 (assay at); Escherichia coli B [Ejiri 1980]

Temperature optimum:
- 22 °C (assay at room temperature); Saccharomyces cerevisiae [Black 1960]
- 37 °C (assay at); Escherichia coli B, Escherichia coli K-12 [Ejiri 1980, Ejiri 1979]

Purification:
- native enzyme about 1100fold by ammonium sulfate fractionation, anion exchange chromatography, gel filtration, again anion exchange chromatography, heat treatment, and hydroxyapatite chromatography to near homogeneity; Escherichia coli B [Ejiri 1980]
- native enzyme partially by subcellular fractionation; Escherichia coli K-12 [Ejiri 1979]
- two native enzyme forms by ammonium sulfate fractionation, anion exchange chromatography, and a calcium phosphate resin chromatography; Saccharomyces cerevisiae [Black 1960]

Application:
- synthesis (enzyme can be useful in the development and action of anti-cancer and anti-inflammation drugs); Escherichia coli [Weissbach 2005]

Enzyme: EC 1.8.4.13: L-methionine (S)-S-oxide reductase.
Class: Oxidoreductases > Acting on a sulfur group of donors > With a disulfide as acceptor
Synonyms: fSMsr, methionine sulfoxide reductase
KEGG pathways: Cysteine and methionine metabolism
Protein:
- Escherichia coli, Escherichia coli B, Escherichia coli K-12, Escherichia coli K-12 2276, Absidia repens, Absidia repens NRRL 1336, Coniochaeta sp., Coprinellus micaceus, Coprinellus micaceus FP101781 v2.0, Crucibulum laeve, Crucibulum laeve CBS 166.37 v1.0, Dendrothele bispora, Dendrothele bispora CBS 962.96 v1.0, Gonapodya prolifera, Gonapodya prolifera v1.0, Hortaea werneckii, Hortaea werneckii EXF-2000 M0 v1.0, Pichia kudriavzevii, Pichia kudriavzevii CBS573, Ramaria rubella, Ramaria rubella UT-36052-T v1.0, Rhizopus microsporus, Rhizopus microsporus ATCC 11559, Rhizopus microsporus var. chinensis, Rhizopus microsporus var. chinensis CCTCC M201021, Smittium culicis, Smittium culicis GSMNP, Smittium mucronatum, Smittium mucronatum ALG-7-W6, Tulasnella calospora, Tulasnella calospora AL13/4D v1.0, Yarrowia lipolytica, Yarrowia lipolytica CLIB 89 (W29), Yarrowia lipolytica CLIB122, Yarrowia lipolytica FKP355 v1.0, Yarrowia lipolytica YB392 v1.0, Yarrowia lipolytica YB419 v1.0, Yarrowia lipolytica YB420 v1.0, Yarrowia lipolytica YB566 v1.0, Yarrowia lipolytica YB567 v1.0, Yarrowia lipolytica YlCW001 v1.0 [Ejiri 1980, Ejiri 1979, Hage 2021]
- isozyme Mem-R,S-Msr, bifunctional enzyme; Escherichia coli [Weissbach 2005]
- two enzyme forms; Saccharomyces cerevisiae [Black 1960]
- YKL069W (P36088); Saccharomyces cerevisiae, Saccharomyces cerevisiae ATCC 204508 [Hage 2021]
Names used:
- free-methionine-R-sulfoxide reductase; Yarrowia lipolytica, Pichia kudriavzevii, Rhizopus microsporus var. chinensis, Rhizopus microsporus, Hortaea werneckii, Saccharomyces cerevisiae, Crucibulum laeve, Dendrothele bispora, Tulasnella calospora, Ramaria rubella, Coprinellus micaceus, Absidia repens, Smittium mucronatum, Smittium culicis, Gonapodya prolifera, Coniochaeta sp. [Hage 2021]
- fRMsr; Yarrowia lipolytica, Pichia kudriavzevii, Rhizopus microsporus var. chinensis, Rhizopus microsporus, Hortaea werneckii, Saccharomyces cerevisiae, Crucibulum laeve, Dendrothele bispora, Tulasnella calospora, Ramaria rubella, Coprinellus micaceus, Absidia repens, Smittium mucronatum, Smittium culicis, Gonapodya prolifera, Coniochaeta sp. [Hage 2021]
- fSMsr; Escherichia coli [Weissbach 2005]
- methionine sulfoxide reductase; Escherichia coli, Escherichia coli B [Ejiri 1980]

References:
[Ejiri 1980] Ejiri, S.; Weissbach, H.; Brot, N. The purification of methionine sulfoxide reductase from Escherichia coli (1980), Anal. Biochem., 102, 393-398.
[Black 1960] Black, S.; Harte, E.M.; Hudson, B.; Wartolofsky, L. A specific enzymatic reduction of L(-)methionine sulfoxide and a related nonspecific reduction of disulfides (1960), J. Biol. Chem., 235, 2910-2916.
[Ejiri 1979] Ejiri, S.; Weissbach, H.; Brot, N. Reduction of methionine sulfoxide to methionine by Escherichia coli (1979), J. Bacteriol., 139, 161-164.
[Weissbach 2005] Weissbach, H.; Resnick, L.; Brot, N. Methionine sulfoxide reductases: history and cellular role in protecting against oxidative damage (2005), Biochim. Biophys. Acta, 1703, 203-212.
[Hage 2021] Hage, H.; Rosso, M.N.; Tarrago, L. Distribution of methionine sulfoxide reductases in fungi and conservation of the free-methionine-R-sulfoxide reductase in multicellular eukaryotes (2021), Free Radic. Biol. Med., 169, 187-215 .